AT4G01930 regulon
Arabidopsis thaliana, AGRIS AtRegNet

Regulator gene: Cysteine/Histidine-rich C1 domain family protein

Activated targets (1):
- STK (AT4G09960), K-box region and MADS-box transcription factor family protein: direct, Kooiker et al. 2005, PMID 15722463
